Ardeparin Action Pathway (New) (PW124300)

Organism: Homo sapiens
Category: Drug Action

Summary:
Ardeparin is a low molecular weight heparin anticoagulant, that is administered via subcutaneous injection to prevent postoperative venous thrombosis. Ardeparin prevents the formation of deep vein thrombus which may cause leg pain or swelling and pulmonary embolism. Ardeparin targets the coagulation cascade in blood vessels by binding to antithrombin III and increasing its activity. Antithrombin III then inhibits factor Xa, which forms part of the prothrombinase complex together with factor Va. This complex is responsible for cleaving prothrombin to generate thrombin. Antithrombin III also inhibits thrombin (or factor IIa). Thrombin plays a role in the coagulation cascade by cleaving fibrinogen to form the fibrin needed to constitute the fibrin blood clot. Therefore, inhibition of factor Xa and thrombin prevents the generation of fibrin, and as a result, blood clots are unable to form. Side effects from taking ardeparin include rash, anemia, bleeding, nausea/vomiting, constipation, fever and confusion.

Proteins:
Antithrombin-III (SERPINC1, P01008); Plasma kallikrein (KLKB1, P03952); Coagulation factor XII (F12, P00748); Collagen alpha-1(I) chain (COL1A1, P02452); Coagulation factor VII (F7, P08709); Tissue factor (F3, P13726); Coagulation factor XIII A chain (F13A1, P00488); Coagulation factor XIII B chain (F13B, P05160); Coagulation factor IX (F9, P00740); Prothrombin (F2, P00734); Coagulation factor VIII (F8, P00451); Coagulation factor V (F5, P12259); Fibrinogen alpha chain (FGA, P02671); Fibrinogen beta chain (FGB, P02675); Fibrinogen gamma chain (FGG, P02679); Coagulation factor X (F10, P00742); Plasminogen (PLG, P00747)

Compounds and other labels in the diagram:
Activation; Ardeparin; Calcium; Cortexolone; Inhibition